GRM3 (Homo sapiens): relations recorded in Comparative Toxicogenomics Database
Gene-to-gene relations here were derived automatically, often by joining two papers through a shared chemical. They need not mean that one gene acts on the other.

GRM3 has its expression controlled by NOG [PMID 27188386].
GRM3 is affected by 2,2',4,4',5,5'-hexachlorobiphenyl [PMID 20638727]; N-Nitrosopyrrolidine [PMID 32234424]; N-acetyl-L-cysteine [PMID 19136971]; O-methyleugenol [PMID 32234424]; PhIP [PMID 20816883]; Resveratrol [PMID 23557933]; acrylamide [PMID 28959563, 32763439]; aflatoxin B1 [PMID 27153756]; all-trans-retinoic acid [PMID 21934132, 33167477]; benzo[a]pyrene [PMID 26001963, 27901495, 32234424]; bisphenol A [PMID 29097150, 30816183, 31601247, 31715268, 31771501]; bisphenol F [PMID 34774955]; dorsomorphin [PMID 27188386]; fenofibrate [PMID 25572481]; fulvestrant [PMID 31601247]; methylmercury chloride [PMID 28001369]; p-chloromercuribenzoic acid [PMID 26272509, 27188386]; panobinostat [PMID 26272509, 27188386]; phenylmercury acetate [PMID 26272509, 27188386]; trichostatin A [PMID 24935251, 26272509, 27188386]; triclosan [PMID 30510588]; troglitazone [PMID 25572481]; valproic acid [PMID 17963808, 23179753, 25979313, 26272509, 27188386, 28001369 and 1 more]; vorinostat [PMID 26272509, 27188386].